Xdh (MGI:MGI:98973)
Organism: Mus musculus
Type: Gene Ontology causal activity model

Annotated activities:
- Xdh acts causally upstream of or within iron-sulfur cluster assembly [direct assay: PMID 17597094]
- Xdh acts causally upstream of or within lactation [mutant phenotype: PMID 12502743]
- Xdh acts causally upstream of or within regulation of epithelial cell differentiation [mutant phenotype: PMID 12502743]
- Xdh has oxidoreductase activity [direct assay: PMID 17597094]
- Xdh has protein binding; input Btn1a1 [physical interaction: PMID 8541302]
- Xdh has xanthine dehydrogenase activity [direct assay: PMID 12502743]